Aminophosphonate metabolism in Acinetobacter baumannii AYE
Subsystem of Curated model of A. baumannii AYE (BioModels MODEL2406250007), a genome-scale metabolic model of Acinetobacter baumannii AYE. It holds 3 reactions and 5 genes.

1. 2 aminoethylphosphonate pyruvate transaminase, EC 2.6.1.37
   2-Aminoethylphosphonate + Pyruvate <=> Phosphonoacetaldehyde + L-Alanine  (cytosol)
   Genes: ABAYE_RS11715
   Rhea 17021, 17022; KEGG R04152; MetaNetX MNXR95497

2. Phosphonoacetaldehyde hydrolase, EC 3.11.1.1
   Phosphonoacetaldehyde + H2O <=> Acetaldehyde + Phosphate  (cytosol)
   Genes: ABAYE_RS11710
   Rhea 18905, 18906; KEGG R00747; MetaNetX MNXR102340

3. CERMT
   2-Aminoethylphosphonate + N-acylsphingosine <=> CMP + Ceramide 1-phosphate(2-)  (cytosol)
   Genes: ABAYE_RS05955 or ABAYE_RS16215 or ABAYE_RS18625